Selenocysteinyl-tRNA(Sec) biosynthesis in Prochlorococcus marinus (strain SARG / CCMP1375 / SS120)

Class: Aminoacyl-tRNA biosynthesis

Sub-pathway: L-seryl-tRNA(Sec) from L-serine and tRNA(Sec)
Step 1 of 1: Serine--tRNA ligase, gene serS (Pro_1304), UniProt Q7VAZ8, EC 6.1.1.11
  tRNA(Ser) + L-serine + ATP = L-seryl-tRNA(Ser) + AMP + diphosphate + H(+) [RHEA:12292]
  tRNA(Sec) + L-serine + ATP = L-seryl-tRNA(Sec) + AMP + diphosphate + H(+) [RHEA:42580]
  Location: Cytoplasm
  Function: Catalyzes the attachment of serine to tRNA(Ser). Is also able to aminoacylate tRNA(Sec) with serine, to form the misacylated tRNA L-seryl-tRNA(Sec), which will be further converted into selenocysteinyl-tRNA(Sec).
  Evidence for the pathway: by sequence model
